Causal activity model. Organism: Mus musculus.

1. activity of Fabp1 [mutant phenotype: PMID 28972119]
   is causally upstream of or within gene expression [mutant phenotype: PMID 28972119]

2. activity of Fabp1 [mutant phenotype: PMID 28972119]
   is causally upstream of or within step 3 (endocannabinoid signaling pathway) [mutant phenotype: PMID 28972119]

3. endocannabinoid signaling pathway
   occurs in: liver [PMID 28972119]

4. activity of Fabp1 [mutant phenotype: PMID 28972119]
   is causally upstream of or within multicellular organism growth [mutant phenotype: PMID 28972119]

5. activity of Fabp1 [mutant phenotype: PMID 28972119]
   is causally upstream of or within step 6 (fatty acid metabolic process) [mutant phenotype: PMID 28972119]

6. fatty acid metabolic process
   input: anandamide [PMID 28972119]
   occurs in: liver [PMID 28972119]

7. activity of Fabp1 [mutant phenotype: PMID 28972119]
   is causally upstream of or within step 8 (gene expression) [mutant phenotype: PMID 28972119]

8. gene expression
   input: Cnr1 [PMID 28972119]

Gene products: Cnr1, Fabp1

Model: Fabp1 mouse PMID:28972119